# (2S)-Ethylmalonyl-CoA
KEGG compound C18026
Also called: (S)-Ethylmalonyl-CoA; Ethylmalonyl-CoA; Ethylmalonyl coenzyme A

## Properties
Formula: C26H42N7O19P3S
Exact mass: 881.1469
Mol weight: 881.64

## Reactions
5 Methylmalonyl-CoA + 2 Malonyl-CoA + (2S)-Ethylmalonyl-CoA + 7 NADPH + 7 H+ <=> 8 CoA + Tylactone + 8 CO2 + 3 H2O + 7 NADP+ (R06448)
ATP + HCO3- + Butanoyl-CoA + H+ <=> ADP + Orthophosphate + (2S)-Ethylmalonyl-CoA (R08924, EC 6.4.1.3)
(2S)-Ethylmalonyl-CoA + NADP+ <=> Crotonoyl-CoA + CO2 + NADPH + H+ (R09291, EC 1.3.1.85)
(2S)-Ethylmalonyl-CoA <=> Butanoyl-CoA + CO2 (R09958, EC 4.1.1.94)
(2S)-Ethylmalonyl-CoA <=> (2R)-Ethylmalonyl-CoA (R09979, EC 5.1.99.1)

## Pathways
Glyoxylate and dicarboxylate metabolism (map00630)
Metabolic pathways (map01100)
Microbial metabolism in diverse environments (map01120)
Carbon metabolism (map01200)

## Modules
Ethylmalonyl pathway (M00373)

## Cross-references
PubChem: 96024246
NIKKAJI: J890.615G
